NAA10-NAA15_NAA50 complex
Homo sapiens, CORUM

Functions: cytoplasm; N-terminal protein amino acid acetylation
Cell line: HEK293 cells
Purification: coimmunoprecipitation; fluorescence microscopy
Reference: PMID 16507339

Subunits (3):
- NAA10 (N-alpha-acetyltransferase 10, NatA catalytic subunit): N-alpha-acetyltransferase 10
- NAA15 (N-alpha-acetyltransferase 15, NatA auxiliary subunit): N-alpha-acetyltransferase 15, NatA auxiliary subunit
- NAA50 (N-alpha-acetyltransferase 50, NatE catalytic subunit): N-alpha-acetyltransferase 50
